DUMP biosynthesis in Halothermothrix orenii (strain H 168 / OCM 544 / DSM 9562)

Class: Pyrimidine metabolism

Sub-pathway: dUMP from dCTP
Step 1 of 1: dCTP deaminase, dUMP-forming, gene dcd (Hore_01700), UniProt B8D0W3, EC 3.5.4.30
  dCTP + 2 H2O = dUMP + NH4(+) + diphosphate [RHEA:19205]
  Function: Bifunctional enzyme that catalyzes both the deamination of dCTP to dUTP and the hydrolysis of dUTP to dUMP without releasing the toxic dUTP intermediate.
  Evidence for the pathway: by sequence model
